Text mining of the figure suggests these Homo sapiens genes: IL33, CCL2, IL6, IL1B
Text mining of the figure suggests these Mus musculus genes: Ccl2, Cxcl1, Il6

Caption: Immune modulatory effects of QDs on the respiratory system. The picture shows that after being exposed to QDs, resident pulmonary macrophages, lung epithelial cells, and fibroblast swallowed QDs, and then QDs would activate inflammatory-related pathway like TLR signaling, which promoted cells to release proinflammatory cytokines (TNF-α, IL-1β, and IL-6) and chemokines (CXCL-1/2/5/MIP-1α,γ/CCL-2). Sequentially neutrophils would be recruited firstly, and then monocyte and adaptive immune T cells would follow. Besides, QDs activated AT II cells and released IL-33 which activated ILC2 cells.
Paper: Applications and Immunological Effects of Quantum Dots on Respiratory System. Laibin Ren, et al. Front Immunol. 2021;12:795232. PMC8770806, F2
Pathway figure: Applications and Immunological Effects of Quantum Dots on Respiratory System
